Lamp1: innate immunity interactions
Curated in InnateDB. Organism: Mus musculus.

- Lamp1 interacts with Irf8 (physical association; Lamp1 dna). chromatin immunoprecipitation array, macrophage, ascites, PMID 21731497